Organism: Francisella tularensis subsp. holarctica (strain OSU18)

Member: Bifunctional protein GlmU, gene glmU (FTH_0450), UniProt Q0BN96, EC 2.7.7.23, 2.3.1.157
  alpha-D-glucosamine 1-phosphate + acetyl-CoA = N-acetyl-alpha-D-glucosamine 1-phosphate + CoA + H(+) [RHEA:13725]
  N-acetyl-alpha-D-glucosamine 1-phosphate + UTP + H(+) = UDP-N-acetyl-alpha-D-glucosamine + diphosphate [RHEA:13509]
  Cofactors: Mg(2+)
  Location: Cytoplasm
  Function: Catalyzes the last two sequential reactions in the de novo biosynthetic pathway for UDP-N-acetylglucosamine (UDP-GlcNAc). The C-terminal domain catalyzes the transfer of acetyl group from acetyl coenzyme A to glucosamine-1-phosphate (GlcN-1-P) to produce N-acetylglucosamine-1-phosphate (GlcNAc-1-P), which is converted into UDP-GlcNAc by the transfer of uridine 5-monophosphate (from uridine 5-triphosphate), a reaction catalyzed by the N-terminal domain.
  Evidence for the pathway: by sequence model
Member: Lipid-A-disaccharide synthase, gene lpxB (FTH_0542), UniProt Q0BN19, EC 2.4.1.182
  a lipid X + a UDP-2-N,3-O-bis[(3R)-3-hydroxyacyl]-alpha-D-glucosamine = a lipid A disaccharide + UDP + H(+) [RHEA:67828]
  Function: Condensation of UDP-2,3-diacylglucosamine and 2,3-diacylglucosamine-1-phosphate to form lipid A disaccharide, a precursor of lipid A, a phosphorylated glycolipid that anchors the lipopolysaccharide to the outer membrane of the cell.
  Evidence for the pathway: by sequence model
Member: UDP-3-O-acylglucosamine N-acyltransferase 1, gene lpxD1 (FTH_0191), UniProt Q0BNW4, EC 2.3.1.191
  a UDP-3-O-[(3R)-3-hydroxyacyl]-alpha-D-glucosamine + a (3R)-hydroxyacyl-[ACP] = a UDP-2-N,3-O-bis[(3R)-3-hydroxyacyl]-alpha-D-glucosamine + holo-[ACP] + H(+) [RHEA:53836]
  Evidence for the pathway: by sequence model
Member: UDP-3-O-acylglucosamine N-acyltransferase 2, gene lpxD2 (FTH_0539), UniProt Q0BN22, EC 2.3.1.191
  a UDP-3-O-[(3R)-3-hydroxyacyl]-alpha-D-glucosamine + a (3R)-hydroxyacyl-[ACP] = a UDP-2-N,3-O-bis[(3R)-3-hydroxyacyl]-alpha-D-glucosamine + holo-[ACP] + H(+) [RHEA:53836]
  Evidence for the pathway: by sequence model

Pathway: LPS lipid A biosynthesis (bacterial outer membrane biogenesis) in Francisella tularensis subsp. holarctica (strain OSU18).
